Reaction: adenosine in U6 snRNA (MNXM1090675) + S-adenosyl-L-methionine (MNXM1363767) = N(6)-methyladenosine in U6 snRNA (MNXM1090676) + S-adenosyl-L-homocysteine (MNXM1102167)
Not balanced or not checked.
Compounds:
- adenosine in U6 snRNA (MNXM1090675; rheaG:13573)
- S-adenosyl-L-methionine (MNXM1363767; chebi:59789), C15H23N6O5S, charge 1, SMILES C[S+](CC[C@H]([NH3+])C(=O)[O-])C[C@H]1O[C@@H](N2C=NC3=C2N=CN=C3N)[C@H](O)[C@@H]1O
- N(6)-methyladenosine in U6 snRNA (MNXM1090676; rheaG:13574)
- S-adenosyl-L-homocysteine (MNXM1102167; chebi:57856), C14H20N6O5S, charge 0, SMILES NC1=NC=NC2=C1N=CN2[C@@H]1O[C@H](CSCC[C@H]([NH3+])C(=O)[O-])[C@@H](O)[C@H]1O

The same reaction in each source database:
- Rhea: adenosine in U6 snRNA + S-adenosyl-L-methionine = N(6)-methyladenosine in U6 snRNA + S-adenosyl-L-homocysteine + H(+)

Names: U6 snRNA m(6)A methyltransferase
EC numbers: 2.1.1.346 (U6 snRNA m(6)A methyltransferase)
Source identifiers: Rhea 52808
MetaNetX MNXR169930
